EC 6.3.3.1, phosphoribosylformylglycinamidine cyclo-ligase (SABIO-RK enzyme)
Other names: 2-(formamido)-N1-(5-phosphoribosyl)acetamidine cyclo-ligase (ADP-forming); phosphoribosylaminoimidazole synthetase; AIR synthetase; 5'-aminoimidazole ribonucleotide synthetase; 2-(formamido)-1-N-(5-phosphoribosyl)acetamidine cyclo-ligase (ADP-forming)
Class: Ligases > Forming carbon-nitrogen bonds > Cyclo-ligases

Reactions measured:
- ATP + 2-(Formamido)-N1-(5'-phosphoribosyl)acetamidine <-> ADP + Phosphate + Aminoimidazole ribotide
- 2-(Formamido)-N1-(5'-phosphoribosyl)acetamidine + Adenosine 5-O-(3-thiotriphosphate) <-> Phosphate + Aminoimidazole ribotide + Adenosine 5-O-(3-thiodiphosphate)